# The Lactococcin A (Lactococcin A) Family (TC 1.C.22)

Transporter Classification Database family. Class 1: Channels/Pores; subclass 1.C: Pore-Forming Toxins (Proteins and Peptides). Superfamily: A Bacterial Bacteriocin (BB) Superfamily.

Many organisms synthesize proteins (or peptides) which are degraded to relatively small hydrophobic or amphipathic, bioactive peptides. These peptides exhibit antibiotic, fungicidal, virucidal, hemolytic and/or tumoricidal activities by interacting with membranes and forming transmembrane channels that allow the free flow of electrolytes, metabolites and water across the phospholipid bilayers. Most of these peptides appear to function in biological warfare. There are many designations given to these bioactive peptides. They include the magainins, cecropins, melittins, defensins, bacteriocidins, etc. The proteins in each family within this functional superfamily are homologous, but they exhibit little or no significant sequence similarity with members of the other families. Thus, each family may have evolved independently. However, certain common structural features observed between members of distinct families suggest that at least some of these families share a common ancestry.

The generalized transport reaction catalyzed by channel-forming amphipathic peptides is:

small solutes, electrolytes and water (in) small solutes, electrolytes and water (out).

Bacteriocins are bacterially produced peptide antibiotics with the ability to kill a limited range of bacteria, usually but not always those that are closely related to the producer bacterium. Many of them exhibit structural features typical of members of the eukaryotic channel-forming amphipathic peptides. That is, they are usually synthesized as small precursor proteins or peptides which are processed with proteolytic elimination of their N-terminal leader sequences, and the resultant mature peptides form one, two or more putative amphipathic transmembrane α-helical spanners (TMSs). For those with two TMSs, a characteristic hinge region that separates the two putative transmembrane segments is usually observed. A similar structural arrangement occurs in the two-TMS Cecropin A proteins (TC #1.C.17).

Many bacteriocins are encoded in operons that also encode an immunity protein and an ABC transport system (TC #3.A.1) with a protease domain at the N-terminus. The ABC systems export the bacteriocins while the protease domains cleave the N-terminal leader sequence. A few bacteriocins are exported by the type II general secretory pathway rather than by ABC-type export systems. In some cases, expression of the bacteriocin-encoding operon is induced by a bacteriocin-like peptide which acts in conjunction with a two component sensor kinase-response regulator to effect induction.

Class I lantibiotic bacteriocins are small membrane-active channel-forming peptides of less than 5 kDa. They contain the unusual amino acids lanthionine and β-methyl lanthionine, as well as dehydrated residues. One member of family 1.C.22 (TC #1.C.22.1.2) is the thiol-activated peptide, Lactococcin B, included in Class IIc by Klaenhammer (1993).

Many bacteriocins have been identified in addition to those tabulated in the TC system, but those listed are among the best characterized, with respect to evidence for channel formation in target bacterial membranes. Class III and IV bacteriocins (Klaenhammer, 1993) are large heat-labile proteins that function by mechanisms unrelated to those of the bacteriocins listed here.